L-valine biosynthesis in Nitrobacter winogradskyi (strain ATCC 25391 / DSM 10237 / CIP 104748 / NCIMB 11846 / Nb-255)

Class: Amino-acid biosynthesis

Sub-pathway: L-valine from pyruvate
Step 2 of 4: Ketol-acid reductoisomerase (NADP(+)), gene ilvC (Nwi_2341), UniProt Q3SQ46, EC 1.1.1.86
  (2R)-2,3-dihydroxy-3-methylbutanoate + NADP(+) = (2S)-2-acetolactate + NADPH + H(+) [RHEA:22068]
  (2R,3R)-2,3-dihydroxy-3-methylpentanoate + NADP(+) = (S)-2-ethyl-2-hydroxy-3-oxobutanoate + NADPH + H(+) [RHEA:13493]
  Cofactors: Mg(2+)
  Function: Involved in the biosynthesis of branched-chain amino acids (BCAA). Catalyzes an alkyl-migration followed by a ketol-acid reduction of (S)-2-acetolactate (S2AL) to yield (R)-2,3-dihydroxy-isovalerate. In the isomerase reaction, S2AL is rearranged via a Mg-dependent methyl migration to produce 3-hydroxy-3-methyl-2-ketobutyrate (HMKB). In the reductase reaction, this 2-ketoacid undergoes a metal-dependent reduction by NADPH to yield (R)-2,3-dihydroxy-isovalerate.
  Evidence for the pathway: by sequence model
Step 3 of 4: Dihydroxy-acid dehydratase, gene ilvD (Nwi_0213), UniProt Q3SW60, EC 4.2.1.9
  (2R)-2,3-dihydroxy-3-methylbutanoate => 3-methyl-2-oxobutanoate + H2O [RHEA:24809]
  (2R,3R)-2,3-dihydroxy-3-methylpentanoate => (S)-3-methyl-2-oxopentanoate + H2O [RHEA:27694]
  Cofactors: [2Fe-2S] cluster, Mg(2+)
  Evidence for the pathway: by sequence model
